Organism: Escherichia coli (strain UTI89 / UPEC)

Sub-pathway: phosphatidylglycerol from CDP-diacylglycerol
Step 1 of 2: CDP-diacylglycerol--glycerol-3-phosphate 3-phosphatidyltransferase, gene pgsA (UTI89_C2113), UniProt Q1RAM8, EC 2.7.8.5
  a CDP-1,2-diacyl-sn-glycerol + sn-glycerol 3-phosphate = a 1,2-diacyl-sn-glycero-3-phospho-(1'-sn-glycero-3'-phosphate) + CMP + H(+) [RHEA:12593]
  Location: Cell inner membrane; Multi-pass membrane protein
  Evidence for the pathway: by sequence model

Pathway: phosphatidylglycerol biosynthesis (phospholipid metabolism) in Escherichia coli (strain UTI89 / UPEC).
